SENP2 (SUMO specific peptidase 2)
Homo sapiens, PhosphoSitePlus regulatory sites

Protein type: DESUMOYLASE; EC 3.4.22.68; Protease; Sumo-specific protease
UniProt: Q9HC62

Modified sites with a known effect (2):
- T369 phosphorylation: TDDLLELtEDMEKEI | function: intracellular localization | process: apoptosis, induced | note: nuclear export | PMID 25689261
- K447 sumoylation: TFFYPKLkSGGYQAV | function: ubiquitination; activity, inhibited | note: LMP1 inhibited the ubiquitination of SENP2 | PMID 31266997
